SynGO synapse annotation of Hnrnpa3
Organism: Rattus norvegicus
Type: Gene Ontology causal activity model
Rationale: Rodent postsynaptic density proteins identified with high confidence by LC-MS/MS (Table1). 24/09/2018 Pim - The HnRNP-A3 like protein mentioned in Table 1 references accession CAA76339. In Uniprot this partial protein sequence shows 100% sequence indentity to the unreviewed HnRNP-A3 record Q5U3M2. The rest of the paper also investigates the HnRNP-A3 protein. I conclude that the protein references in Table 1 is also the HnRNP-A3 protein.. Experimental description: Rat and mouse PSD fractionation from whole brain. 24/12/2018 Pim - The authors state that PSD's were prepared from "Rats or mice". I have selected 'rat' species for the annotated protein based on its rat accession number 'CAA76339'. - Overexpressed proteins are of unknown species. May be of human or rat species: "cDNA was obtained from Kazusa Research Institute (21) ("KIAA" prefix) or cloned from a rat brain cDNA library constructed with Superscript 3 (Invitrogen, Carlsbad, CA) ...". - I have annotated to Mouse based on the proteomics data in Table 1.

Annotated activities:
1. activity of Hnrnpa3 [PMID 15169875]
   occurs in: postsynaptic density (part of brain) [PMID 15169875]

Gene products: Hnrnpa3